Regulon: LeuO regulon
Organism: Citrobacter koseri ATCC BAA-895
Source: RegPrecise 3
Regulator type: Transcription factor
Regulation mode: activator
Size: 1 genes in 1 operons
Method: comparative genomics reconstruction; positions are relative to the first gene's start codon
Effector: Guanosine 3',5'-bis(diphosphate)
Regulator family: LysR
Regulator locus tag: CKO_03302
Regulog: LeuO - Enterobacteriales

Regulated operons:
- leuO. Site: ATTCGCCACGCTTAT at -241 (score 3.5). Genes: leuO (CKO_03302): Dual transcriptional regulator LeuO, LysR family.
